Lipopolysaccharide biosynthesis in Yersinia pseudotuberculosis serotype IB (strain PB1/+)

Class: Bacterial outer membrane biogenesis

Member: Bifunctional polymyxin resistance protein ArnA, gene arnA (YPTS_2403), UniProt B2K5L3, EC 2.1.2.13, 1.1.1.305
  UDP-alpha-D-glucuronate + NAD(+) = UDP-beta-L-threo-pentopyranos-4-ulose + CO2 + NADH [RHEA:24702]
  UDP-4-amino-4-deoxy-beta-L-arabinose + (6R)-10-formyltetrahydrofolate = UDP-4-deoxy-4-formamido-beta-L-arabinose + (6S)-5,6,7,8-tetrahydrofolate + H(+) [RHEA:24706]
  Evidence for the pathway: by sequence model
Member: UDP-4-amino-4-deoxy-L-arabinose--oxoglutarate aminotransferase, gene arnB (YPTS_2405), UniProt B2K5L5, EC 2.6.1.87
  UDP-4-amino-4-deoxy-beta-L-arabinose + 2-oxoglutarate = UDP-beta-L-threo-pentopyranos-4-ulose + L-glutamate [RHEA:24710]
  Cofactors: pyridoxal 5'-phosphate
  Function: Catalyzes the conversion of UDP-4-keto-arabinose (UDP-Ara4O) to UDP-4-amino-4-deoxy-L-arabinose (UDP-L-Ara4N). The modified arabinose is attached to lipid A and is required for resistance to polymyxin and cationic antimicrobial peptides.
  Evidence for the pathway: by sequence model
Member: Undecaprenyl-phosphate 4-deoxy-4-formamido-L-arabinose transferase, gene arnC (YPTS_2404), UniProt B2K5L4, EC 2.4.2.53
  UDP-4-deoxy-4-formamido-beta-L-arabinose + di-trans,octa-cis-undecaprenyl phosphate = 4-deoxy-4-formamido-alpha-L-arabinopyranosyl di-trans,octa-cis-undecaprenyl phosphate + UDP [RHEA:27722]
  Location: Cell inner membrane; Multi-pass membrane protein
  Function: Catalyzes the transfer of 4-deoxy-4-formamido-L-arabinose from UDP to undecaprenyl phosphate. The modified arabinose is attached to lipid A and is required for resistance to polymyxin and cationic antimicrobial peptides.
  Evidence for the pathway: by sequence model
Member: Probable 4-deoxy-4-formamido-L-arabinose-phosphoundecaprenol deformylase ArnD, gene arnD (YPTS_2402), UniProt B2K5L2, EC 3.5.1.n3
  4-deoxy-4-formamido-alpha-L-arabinopyranosyl di-trans,octa-cis-undecaprenyl phosphate + H2O = 4-amino-4-deoxy-alpha-L-arabinopyranosyl di-trans,octa-cis-undecaprenyl phosphate + formate [RHEA:27734]
  Evidence for the pathway: by sequence model
Member: Probable 4-amino-4-deoxy-L-arabinose-phosphoundecaprenol flippase subunit ArnE, gene arnE (YPTS_2400), UniProt B2K5L0
  Location: Cell inner membrane; Multi-pass membrane protein
  Function: Translocates 4-amino-4-deoxy-L-arabinose-phosphoundecaprenol (alpha-L-Ara4N-phosphoundecaprenol) from the cytoplasmic to the periplasmic side of the inner membrane.
  Evidence for the pathway: by sequence model
Member: Probable 4-amino-4-deoxy-L-arabinose-phosphoundecaprenol flippase subunit ArnF, gene arnF (YPTS_2399), UniProt B2K5K9
  Location: Cell inner membrane; Multi-pass membrane protein
  Function: Translocates 4-amino-4-deoxy-L-arabinose-phosphoundecaprenol (alpha-L-Ara4N-phosphoundecaprenol) from the cytoplasmic to the periplasmic side of the inner membrane.
  Evidence for the pathway: by sequence model
Member: 2-dehydro-3-deoxyphosphooctonate aldolase, gene kdsA (YPTS_2067), UniProt B2K2Z4, EC 2.5.1.55
  D-arabinose 5-phosphate + phosphoenolpyruvate + H2O = 3-deoxy-alpha-D-manno-2-octulosonate-8-phosphate + phosphate [RHEA:14053]
  Location: Cytoplasm
  Evidence for the pathway: by sequence model
Member: 3-deoxy-manno-octulosonate cytidylyltransferase, gene kdsB (YPTS_1527), UniProt B2KA34, EC 2.7.7.38
  3-deoxy-alpha-D-manno-oct-2-ulosonate + CTP = CMP-3-deoxy-beta-D-manno-octulosonate + diphosphate [RHEA:23448]
  Location: Cytoplasm
  Function: Activates KDO (a required 8-carbon sugar) for incorporation into bacterial lipopolysaccharide in Gram-negative bacteria.
  Evidence for the pathway: by sequence model
